RSC complex in SPB duplication
GO-CAM causal activity model. Organism: Saccharomyces cerevisiae S288C.
Gene products: CPX-1888, CPX-1889, NBP1, NDC1

Activities in causal order:
1. activity of CPX-1889 [mutant phenotype: PMID 29875260]
   is causally upstream of or within spindle pole body duplication [mutant phenotype: PMID 29875260]

2. activity of CPX-1889 [mutant phenotype: PMID 29875260]
   is causally upstream of or within step 3 (protein localization to spindle pole body) [mutant phenotype: PMID 29875260]

3. protein localization to spindle pole body
   input: NBP1 [PMID 29875260]; NDC1 [PMID 29875260]

4. activity of CPX-1888 [mutant phenotype: PMID 29875260]
   is causally upstream of or within spindle pole body duplication [mutant phenotype: PMID 29875260]

5. activity of CPX-1888 [mutant phenotype: PMID 29875260]
   is causally upstream of or within step 6 (protein localization to spindle pole body) [mutant phenotype: PMID 29875260]

6. protein localization to spindle pole body
   input: NBP1 [PMID 29875260]; NDC1 [PMID 29875260]

7. activity of CPX-1888 [curator inference: PMID 37894925]
   occurs in: nucleus [PMID 37894925]